Automatic matches of the figure's words to Mus musculus gene names (unchecked): Lrp1, App, ap, Apk

Caption: Amyloidogenesis and the influence of lipid managing proteins. (A) Alternative proteolytic processing of amyloid precursor protein (APP). Plasma membrane α-secretase initiates the non-amyloidogenic pathway, releasing a soluble ectodomain (sAPPα) and generating a membrane-anchored C-terminal fragment (CTF) of 83 amino acids. In contrast, the amyloidogenic pathway is initiated by β-secretase in intracellular acidic organelles. Its processing results in a 99-amino-acid CTF and a soluble extracellular sAPPβ. CTFs are subsequently processed by γ-secretases generating p3 or Aβ peptides and releasing an APP intracellular domain (AICD). The AICD resulting from the amyloidogenic pathway translocates to the nucleus and regulates amyloidogenic and lipid metabolism gene transcription. The AICD generated by the non-amyloidogenic pathway is rapidly degraded in the cytosol. (B) Effects of ApoE on the production and dynamics of Aβ peptides. Direct interaction of ApoE with APP modulates its internalization. Also, LRP1 receptor promotes APP internalization. Because ApoE2/ApoE3 isoforms have more affinity for this receptor than ApoE4, ApoE2, and ApoE3 avoid APP internalization, preventing the amyloidogenic pathway (disfavored interactions depicted as red crosses). Moreover, ApoE triggers a signaling pathway that stimulates APP transcription. ApoE4 is the most potent isoform in triggering this pathway and thus Aβ production. Finally, ApoE also binds hydrophobic Aβ peptides through its lipid-binding domain. The lower lipid load of ApoE4 isoform results in a lower efficiency in Aβ clearance.
Paper: Lipid-Binding Proteins in Brain Health and Disease. Miriam Corraliza-Gomez, et al. Front Neurol. 2019;10:1152. PMC6854030, F2
Pathway figure: Amyloidogenesis and the influence of lipid managing proteins
